Type: protein
Organism: Homo sapiens

Targets:
[this protein] up-regulates CXCL1 by binding. PMID 14977528, PMID 17251915
[this protein] up-regulates the activity of DVL1 by binding. PMID 22944199
[this protein] up-regulates GNA12 by binding. PMID 14977528
[this protein] up-regulates GNA13 by binding. PMID 14977528
[this protein] up-regulates GNAQ by binding. PMID 14977528
[this protein] up-regulates GNB1 by binding. PMID 17251915
[this protein] up-regulates GNB3 by binding. PMID 17251915
[this protein] up-regulates GNGT1 by binding. PMID 17251915
[this protein] up-regulates NLK by binding. PMID 20828404
[this protein] up-regulates the activity of RHOA by binding. PMID 20828404

Regulator: FZD3
Identifier: Q9NPG1
Protein name: Frizzled-3